Caption: Schematic model for the mechanism of RPN2-mediated STAT3/p65 phosphorylation pathway in HCC cells. In HCC cells, RPN2 resulted in increased phosphorylation of STAT3/p65 and therefore enhanced transcription of MMP-9, which promoted cancer malignancy.
Paper: RPN2 promotes metastasis of hepatocellular carcinoma cell and inhibits autophagy via STAT3 and NF-κB pathways. Linsheng Huang, et al. Aging (Albany NY). 2019 Sep 15;11(17):6674-6690. PMC6756868, F10
Pathway figure: Schematic model for the mechanism of RPN2-mediated STAT3/p65 phosphorylation pathway in HCC cells
